Pathway figure: Plant toxin Beta-ODAP activates integrin B1 and focal adhesion: A critical pathway to cause neurolathyrism
Paper: Plant toxin β-ODAP activates integrin β1 and focal adhesion: A critical pathway to cause neurolathyrism. Rui-Yue Tan, et al. Sci Rep. 2017;7:40677. PMC5240565, F6
Automatic matches of the figure's words to Homo sapiens gene names (unchecked): ACTC1, PTK2, ACTG2, ACTB, ACTA2, ACTG1, ACTA1

Caption: The combination of β-ODAP and over-activating AMPA receptors triggers the signaling cascade of reactions with intracellular Ca2+ flow. Meanwhile, increased expression level of β1 integrin on the cell surface will substantially induce the phosphorylation level of FAK and overexpression of paxillin. This will cause massive aggregation of FA units on cell actin filaments, seriously interfere the assembly of cell microfilaments, and ultimately result in structural damage of the cells.
